MNXR156511: Lipopolysaccharide with a very long O-antigenconsisting of 15 repeat unitsgroup O:40 export

Reaction: Extracellular lipopolysaccharide group O:40 with a very long O antigen polysaccharide [side 1] = Extracellular lipopolysaccharide group O:40 with a very long O antigen polysaccharide [side 2]
Mass and charge balanced. Transport between compartments.

The same reaction in each source database:
- BiGG EX_LPS40_VL_e (Lipopolysaccharide with a very long O-antigenconsisting of 15 repeat unitsgroup O:40 export): Extracellular lipopolysaccharide group O:40 with a very long O antigen polysaccharide [model boundary] = Extracellular lipopolysaccharide group O:40 with a very long O antigen polysaccharide [extracellular]
- BiGG LPS40TVL (Lipopolysaccharide with very long O-antigen consisting of 100 repeat units group O:40 lpt translocase via ATP binding cassette): Extracellular lipopolysaccharide group O:40 with a very long O antigen polysaccharide [extracellular] = Extracellular lipopolysaccharide group O:40 with a very long O antigen polysaccharide [periplasm]
